determination of left/right symmetry enabled by cc2d1a Drer
Organism: Danio rerio
Type: Gene Ontology causal activity model
Gene products: cc2d1a

Activities:
1. activity of cc2d1a [mutant phenotype: PMID 33196317]
   is causally upstream of or within determination of heart left/right asymmetry [mutant phenotype: PMID 33196317]
2. activity of cc2d1a [mutant phenotype: PMID 33196317]
   is causally upstream of or within determination of intestine left/right asymmetry [mutant phenotype: PMID 33196317]
3. activity of cc2d1a [mutant phenotype: PMID 33196317]
   is causally upstream of or within heart jogging [mutant phenotype: PMID 33196317]
4. activity of cc2d1a [mutant phenotype: PMID 33196317]
   is causally upstream of or within cilium assembly [mutant phenotype: PMID 33196317]
Other statements:
- cc2d1a
- cilium assembly
- determination of heart left/right asymmetry
- molecular_function